Data on one enzyme class from the literature (BRENDA)
Reaction: S-adenosyl-L-methionine + 8-demethyl-8-(2-O-methyl-alpha-L-rhamnosyl)tetracenomycin C = S-adenosyl-L-homocysteine + 8-demethyl-8-(2,3-di-O-methyl-alpha-L-rhamnosyl)tetracenomycin C

Patallo, E.P.; Blanco, G.; Fischer, C.; Brana, A.F.; Rohr, J.; Mendez, C.; Salas, J.A. Deoxysugar methylation during biosynthesis of the antitumor polyketide elloramycin by Streptomyces olivaceus. Characterization of three methyltransferase genes (2001), J. Biol. Chem., 276, 18765-18774.
Organisms: Streptomyces olivaceus, Streptomyces olivaceus Tü2353
Natural substrates and products: S-adenosyl-L-methionine + 8-demethyl-8-(2-O-methyl-alpha-L-rhamnosyl)-tetracenomycin C -> S-adenosyl-L-homocysteine + 8-demethyl-8-(2,3-dimethyl-alpha-L-rhamnosyl)-tetracenomycin C (the enzyme is involved in the biosynthesis of the polyketide elloramycin) [Streptomyces olivaceus, Streptomyces olivaceus Tü2353]
Substrates and products: no activity with 8-demethyl-8-alpha-L-oleandrosyl tetracenomycin C (which is already methylated at the 3'-hydroxy group) [Streptomyces olivaceus, Streptomyces olivaceus Tü2353]; S-adenosyl-L-methionine + 8-demethyl-8-(2-O-methyl-alpha-L-rhamnosyl)-tetracenomycin C -> S-adenosyl-L-homocysteine + 8-demethyl-8-(2,3-O-dimethyl-alpha-L-rhamnosyl)-tetracenomycin C [Streptomyces olivaceus, Streptomyces olivaceus Tü2353]
Function: physiological function (the enzyme is involved in the biosynthesis of the polyketide elloramycin) [Streptomyces olivaceus]
Subunits: x * 42835, calculated from sequence [Streptomyces olivaceus]
Molecular weight: 42835 Da (x * 42835, calculated from sequence) [Streptomyces olivaceus]
Cloning: expression in Escherichia coli [Streptomyces olivaceus]

Ramos, A.; Lombo, F.; Brana, A.F.; Rohr, J.; Mendez, C.; Salas, J.A. Biosynthesis of elloramycin in Streptomyces olivaceus requires glycosylation by enzymes encoded outside the aglycon cluster (2008), Microbiology, 154, 781-788.
Organisms: Streptomyces olivaceus, Streptomyces olivaceus Tü2353
Natural substrates and products: S-adenosyl-L-methionine + 8-demethyl-8-(2-O-methyl-alpha-L-rhamnosyl)-tetracenomycin C -> S-adenosyl-L-homocysteine + 8-demethyl-8-(2,3-dimethyl-alpha-L-rhamnosyl)-tetracenomycin C (the enzyme is involved in the biosynthesis of the polyketide elloramycin) [Streptomyces olivaceus, Streptomyces olivaceus Tü2353]
Substrates and products: no activity with 8-demethyl-8-alpha-L-oleandrosyl tetracenomycin C (which is already methylated at the 3'-hydroxy group) [Streptomyces olivaceus, Streptomyces olivaceus Tü2353]; S-adenosyl-L-methionine + 8-demethyl-8-(2-O-methyl-alpha-L-rhamnosyl)-tetracenomycin C -> S-adenosyl-L-homocysteine + 8-demethyl-8-(2,3-O-dimethyl-alpha-L-rhamnosyl)-tetracenomycin C [Streptomyces olivaceus, Streptomyces olivaceus Tü2353]; S-adenosyl-L-methionine + 8-demethyl-8-alpha-L-olivosyl tetracenomycin C -> S-adenosyl-L-homocysteine + 8-demethyl-8-(3-O-methyl-alpha-L-olivosyl)-tetracenomycin C [Streptomyces olivaceus, Streptomyces olivaceus Tü2353]; S-adenosyl-L-methionine + 8-demethyl-8-alpha-L-rhamnosyl tetracenomycin C -> S-adenosyl-L-homocysteine + 8-demethyl-8-(3-O-methyl-alpha-L-rhamnosyl)-tetracenomycin C [Streptomyces olivaceus, Streptomyces olivaceus Tü2353]
Function: physiological function (the enzyme is involved in the biosynthesis of the polyketide elloramycin) [Streptomyces olivaceus]
Subunits: x * 42836, calculated from sequence [Streptomyces olivaceus]
Molecular weight: 42836 Da (x * 42836, calculated from sequence) [Streptomyces olivaceus]
Cloning: expression in Streptomyces albus [Streptomyces olivaceus]

Enzyme: EC 2.1.1.306: 8-demethyl-8-(2-methoxy-alpha-L-rhamnosyl)tetracenomycin-C 3'-O-methyltransferase.
Class: Transferases > Transferring one-carbon groups > Methyltransferases
Synonyms: ElmMII
BRENDA pathways: elloramycin biosynthesis
MetaCyc pathways: elloramycin biosynthesis
Patallo 2001, Protein: elmMII (Q9AJU1) [Streptomyces olivaceus, Streptomyces olivaceus Tü2353]
Patallo 2001, Names used: ElmMII [Streptomyces olivaceus]
Ramos 2008, Protein: elmMII (Q9AJU1) [Streptomyces olivaceus, Streptomyces olivaceus Tü2353]
Ramos 2008, Names used: ElmMII [Streptomyces olivaceus]